Pathway figure: Memory T cell differentiation during LCMV infection via the mTORC2-NRF2 axis
Paper: The diverse interaction of metabolism, immune response, and viral pathogens. Toshio Kanno, et al. Front Immunol. 2025;16(NA). PMC12339340, F4

Caption: Regulation of memory T cell differentiation during LCMV infection via the mTORC2-NRF2 axis. During acute LCMV Armstrong infection, activation of the mTORC2–AKT signaling pathway in CD4+ T cells inhibits GSK3β-mediated degradation of NRF2. As a result, NRF2 is stabilized and induces the expression of GPX4, a key antioxidant enzyme that supports memory CD4+ T cell development. In contrast, during chronic LCMV infection, KEAP1 facilitates the proteasomal degradation of NRF2 in CD8+ T cells, a process essential for proper memory differentiation and immune homeostasis under persistent viral challenge. Disruption of mTORC2 signaling leads to ferroptosis of memory CD4+ T cells due to impaired AKT/GSK3β phosphorylation, mitochondrial ROS accumulation, lipid peroxidation, and suppressed GPX4 expression
